MNXR99308: Beta oxidation of fatty acid

Reaction: NADH + acetyl-CoA + FADH2 + C14:3 fatty acyl-coa, derived from C18:3 = FAD + C16:3 fatty acyl-coa, derived from C18:3 + CoA + NAD(+) + H2O
Not balanced or not checked.
Compounds:
- NADH (MNXM10; chebi:57945), C21H27N7O14P2, charge -2, SMILES NC(=O)C1=CN([C@@H]2O[C@H](COP(=O)([O-])OP(=O)([O-])OC[C@H]3O[C@@H](N4C=NC5=C4N=CN=C5N)[C@H](O)[C@@H]3O)[C@@H](O)[C@H]2O)C=CC1
- acetyl-CoA (MNXM1104266; chebi:57288), C23H34N7O17P3S, charge -4, SMILES CC(=O)SCCNC(=O)CCNC(=O)[C@H](O)C(C)(C)COP(=O)([O-])OP(=O)([O-])OC[C@H]1O[C@@H](N2C=NC3=C2N=CN=C3N)[C@H](O)[C@@H]1OP(=O)([O-])[O-]
- FADH2 (MNXM1105762; chebi:58307), C27H33N9O15P2, charge -2, SMILES CC1=CC2=C(C=C1C)N(C[C@H](O)[C@H](O)[C@H](O)COP(=O)([O-])OP(=O)([O-])OC[C@H]1O[C@@H](N3C=NC4=C3N=CN=C4N)[C@H](O)[C@@H]1O)C1=C(N2)C(=O)NC(=O)N1
- C14:3 fatty acyl-coa, derived from C18:3 (MNXM162937; biggM:c143_5Z_8Z_11Zcoa)
- FAD (MNXM1364149; chebi:57692), C27H33N9O15P2, charge 0, SMILES CC1=CC2=C(C=C1C)N(C[C@H](O)[C@H](O)[C@H](O)COP(=O)(O)OP(=O)(O)OC[C@H]1O[C@@H](N3C=NC4=C3N=CN=C4N)[C@H](O)[C@@H]1O)C1=NC(=O)NC(=O)C1=N2
- C16:3 fatty acyl-coa, derived from C18:3 (MNXM162666; biggM:c163_4Z_7Z_10Zcoa)
- CoA (MNXM727276; chebi:57287), C21H32N7O16P3S, charge -4, SMILES CC(C)(COP(=O)([O-])OP(=O)([O-])OC[C@H]1O[C@@H](N2C=NC3=C2N=CN=C3N)[C@H](O)[C@@H]1OP(=O)([O-])[O-])[C@@H](O)C(=O)NCCC(=O)NCCS
- NAD(+) (MNXM8; chebi:57540), C21H26N7O14P2, charge -1, SMILES NC(=O)C1=CC=C[N+]([C@@H]2O[C@H](COP(=O)([O-])OP(=O)([O-])OC[C@H]3O[C@@H](N4C=NC5=C4N=CN=C5N)[C@H](O)[C@@H]3O)[C@@H](O)[C@H]2O)=C1
- H2O (WATER; mnx:WATER), H2O, charge 0, SMILES [H]O[H]

The same reaction in each source database:
- BiGG FAOXC163_7Z_10Z_13Zm (Beta oxidation of fatty acid): Acetyl-CoA + Flavin adenine dinucleotide reduced + H+ + Nicotinamide adenine dinucleotide - reduced + C14:3 fatty acyl-coa, derived from C18:3 = Coenzyme A + Flavin adenine dinucleotide oxidized + H2O H2O + Nicotinamide adenine dinucleotide + C16:3 fatty acyl-coa, derived from C18:3
